HS6ST2 (Homo sapiens): relations recorded in Comparative Toxicogenomics Database
Pathway Commons computed the links between genes from records about chemicals. Many just mean that two genes share a chemical or a treatment in the cited papers.

HS6ST2 has its expression controlled by NOG [PMID 27188386]; TGFB1 [PMID 30165855].
HS6ST2 is affected by 17beta-estradiol [PMID 20660070, 30165855]; 2-methylcholine [PMID 21179406]; 5-fluorouracil [PMID 16510598]; CGP 52608 [PMID 28238834]; Enterolactone [PMID 19167446]; N(alpha)-methyl-L-tryptophan [PMID 31054353]; all-trans-retinoic acid [PMID 23724009, 33167477]; aristolochic acid A [PMID 33212167]; arsenite(3-) [PMID 23974009]; benzo[a]pyrene [PMID 22316170, 27901495]; benzo[a]pyrene diol epoxide I [PMID 19150397]; calcitriol [PMID 16002434]; coumestrol [PMID 19167446]; dorsomorphin [PMID 27188386]; entinostat [PMID 27188386]; lead(0) [PMID 28903495]; methotrexate [PMID 24449571]; methylmercury chloride [PMID 26272509, 27188386, 28001369]; progesterone [PMID 20660070]; propanal [PMID 26079696]; silicon dioxide [PMID 23806026]; temozolomide [PMID 31758290]; trichostatin A [PMID 24935251, 27188386]; valproic acid [PMID 17963808, 23179753, 24383497, 24935251, 25979313, 27188386 and 1 more]; vorinostat [PMID 27188386].
HS6ST2 is in a complex with RORA.